Reaction: a reduced electron-transfer flavoprotein + crotonobetainyl-CoA = an oxidized electron-transfer flavoprotein + 4-(trimethylamino)butanoyl-CoA
Not balanced or not checked.
Compounds:
- a reduced electron-transfer flavoprotein (MNXM2229; metacycM:ETF-Reduced), C13H13N4O2*, charge 0, SMILES [*]CN1C2=C(C=C(C)C(C)=C2)NC2=C1NC(=O)NC2=O
- crotonobetainyl-CoA (MNXM732837; chebi:60933), C28H44N8O17P3S, charge -3, SMILES CC(C)(COP(=O)([O-])OP(=O)([O-])OC[C@H]1O[C@@H](N2C=NC3=C2N=CN=C3N)[C@H](O)[C@@H]1OP(=O)([O-])[O-])[C@@H](O)C(=O)NCCC(=O)NCCSC(=O)/C=C/C[N+](C)(C)C
- an oxidized electron-transfer flavoprotein (MNXM53428; metacycM:ETF-Oxidized), C13H10N4O2*, charge -1, SMILES [*]CN1C2=CC(C)=C(C)C=C2N=C2C(=O)[N-]C(=O)N=C21
- 4-(trimethylamino)butanoyl-CoA (MNXM738399; chebi:61513), C28H46N8O17P3S, charge -3, SMILES CC(C)(COP(=O)([O-])OP(=O)([O-])OC[C@H]1O[C@@H](N2C=NC3=C2N=CN=C3N)[C@H](O)[C@@H]1OP(=O)([O-])[O-])[C@@H](O)C(=O)NCCC(=O)NCCSC(=O)CCC[N+](C)(C)C

The same reaction in each source database:
- MetaCyc: gamma-butyrobetainyl-CoA + an oxidized electron-transfer flavoprotein + H+ <= crotonobetainyl-CoA + a reduced electron-transfer flavoprotein
- ModelSEED: H+ + gamma-butyrobetainyl-CoA + ETF-Oxidized = crotonobetainyl-CoA + ETF-Reduced

Names: crotonobetainyl-CoA reductase
EC numbers: 1.3.8.13 (crotonobetainyl-CoA reductase)
Source identifiers: MetaCyc CROBETREDUCT-RXN, ModelSEED rxn42564
MetaNetX MNXR115786
